Caption: Organization of the bolagladin biosynthetic gene cluster (bolA‐T) and proposed pathway for bolagladin biosynthesis. The precise timing of O‐methylation of the citrate‐derived starter unit for fatty acid biosynthesis remains to be established, but it is postulated to be an early step. Abbreviations are as follows: A, adenylation domain; TE, thioesterase domain; CI, chain initiating condensation domain; LCL, chain elongating condensation domain utilizing two l‐configured aminoacyl thioesters; CE, bifunctional epimerization–condensation domain; FAS, fatty acid synthase. Acyl carrier proteins (ACPs) and peptidyl carrier protein (PCP) domains are shown as black circles.
Paper: Discovery and Biosynthesis of Bolagladins: Unusual Lipodepsipeptides from Burkholderia gladioli Clinical Isolates . Yousef Dashti, et al. Angew Chem Int Ed Engl. 2020 Nov 23;59(48):21553-21561. PMC7756342, F3
Pathway figure: Organization of the bolagladin biosynthetic gene cluster (bolA‐T) and proposed pathway for bolagladin biosynthesis
